ModelSEED biochemistry: compounds

(12S)-hydroperoxy-(14R,15S)-epoxy-(5Z,8Z,10E)-eicosatrienoate (cpd37363): formula C20H31O5, charge -1; SMILES CCCCC[C@@H]1O[C@@H]1C[C@@H](/C=C/C=C\C/C=C\CCCC(=O)[O-])OO; InChIKey FRAUAYJDJWCREF-UZZJIDQZSA-M; synonyms (12S)-HP-(14R,15S)-EET(1-); (12S)-hydroperoxy-(14R,15S)-EET(1-); (5Z,8Z,10E,12S)-12-hydroperoxy-13-[(2R,3S)-3-pentyloxiran-2-yl]trideca-5,8,10-trienoate; ChEBI 132063; reaction: O2 + (14R,15S)-epoxy-(5Z,8Z,11Z)-eicosatrienoate => (12S)-hydroperoxy-(14R,15S)-epoxy-(5Z,8Z,10E)-eicosatrienoate (rxn52926)
11-hydroxy-(12S,13S)-epoxy-(9Z)-octadecenoate (cpd37364): formula C18H31O4, charge -1; SMILES CCCCC[C@@H]1O[C@H]1C(O)/C=C\CCCCCCCC(=O)[O-]; InChIKey UZCLYICSWADYGM-VHIAHCGJSA-M; synonyms (9Z)-11-hydroxy-11-[(2S,3S)-3-pentyloxiran-2-yl]undec-9-enoate; ChEBI 132064; reaction: 13(S)-HPODE => 11-hydroxy-(12S,13S)-epoxy-(9Z)-octadecenoate (rxn52913)
(12S)-hydroperoxy-(14S,15R)-epoxy-(5Z,8Z,10E)-eicosatrienoate (cpd37365): formula C20H31O5, charge -1; SMILES CCCCC[C@H]1O[C@H]1C[C@@H](/C=C/C=C\C/C=C\CCCC(=O)[O-])OO; InChIKey FRAUAYJDJWCREF-FEXRMQIKSA-M; synonyms (12S)-hydroperoxy-(14S,15R)-EET(1-); (5Z,8Z,10E,12S)-12-hydroperoxy-13-[(2S,3R)-3-pentyloxiran-2-yl]trideca-5,8,10-trienoate; ChEBI 132065; reaction: O2 + (14S,15R)-epoxy-(5Z,8Z,11Z)-eicosatrienoate => (12S)-hydroperoxy-(14S,15R)-epoxy-(5Z,8Z,10E)-eicosatrienoate (rxn52928)
(5S)-hydroperoxy-(14R,15S)-epoxy-(6E,8Z,11Z)-eicosatrienoate (cpd37366): formula C20H31O5, charge -1; SMILES CCCCC[C@@H]1O[C@@H]1C/C=C\C/C=C\C=C\[C@H](CCCC(=O)[O-])OO; InChIKey KTJVOVFOUDDZLQ-UDZUBBEJSA-M; synonyms (5S)-hydroperoxy-(14R,15S)-EET(1-); (5S,6E,8Z,11Z)-5-hydroperoxy-13-[(2R,3S)-3-pentyloxiran-2-yl]trideca-6,8,11-trienoate; ChEBI 132067; reaction: O2 + (14R,15S)-epoxy-(5Z,8Z,11Z)-eicosatrienoate => (5S)-hydroperoxy-(14R,15S)-epoxy-(6E,8Z,11Z)-eicosatrienoate (rxn52927)
(8S)-hydroperoxy-(14S,15R)-epoxy-(5Z,9E,11Z)-eicosatrienoate (cpd37367): formula C20H31O5, charge -1; SMILES CCCCC[C@H]1O[C@H]1C/C=C\C=C\[C@H](C/C=C\CCCC(=O)[O-])OO; InChIKey LUBTVGBPYONJJZ-ZYWZSPIWSA-M; synonyms (5Z,8S,9E,11Z)-8-hydroperoxy-13-[(2S,3R)-3-pentyloxiran-2-yl]trideca-5,9,11-trienoate; (8S)-hydroperoxy-(14S,15R)-EET(1-); ChEBI 132068; reaction: O2 + (14S,15R)-epoxy-(5Z,8Z,11Z)-eicosatrienoate => (8S)-hydroperoxy-(14S,15R)-epoxy-(5Z,9E,11Z)-eicosatrienoate (rxn52929)
(14S,15S)-epoxy-(5Z,8Z,10E,12E)-eicosatetraenoate (cpd37368): formula C20H29O3, charge -1; SMILES CCCCC[C@@H]1O[C@H]1/C=C/C=C/C=C\C/C=C\CCCC(=O)[O-]; InChIKey URDQSJSEGRMOIT-FDMWOPBLSA-M; synonyms (14S,15S)-epoxy-(5Z,8Z,10E,12E)-icosatetraenoate; (5Z,8Z,10E,12E)-13-[(2S,3S)-3-pentyloxiran-2-yl]trideca-5,8,10,12-tetraenoate; 14(S),15(S)-EETeTr; 14(S),15(S)-EETeTr(1-); 14(S),15(S)-EpETE; 14(S),15(S)-EpETE(1-); eoxin A4; MetaCyc CPD-24531; ChEBI 132070; reaction: 15(S)-HPETE => H2O + (14S,15S)-epoxy-(5Z,8Z,10E,12E)-eicosatetraenoate (rxn52897)
N-(12S)-hydroperoxy-(5Z,8Z,10E,14Z)-eicosatetraenoyl-glycine (cpd37371): formula C22H34NO5, charge -1; SMILES CCCCC/C=C\C[C@@H](/C=C/C=C\C/C=C\CCCC(=O)NCC(=O)[O-])OO; InChIKey NZGFEPPUQFZWCS-DJNHXDDZSA-M; synonyms N-[(12S)-hydroperoxy-(5Z,8Z,10E,14Z)-eicosatetraenoyl]glycinate; N-[12(S)-HPETE]-Gly(1-); N-[12(S)-HPETE]-glycinate; {[(5Z,8Z,10E,12S,14Z)-12-hydroperoxyicosa-5,8,10,14-tetraenoyl]amino}acetate; ChEBI 132073; reaction: O2 + N-(5Z,8Z,11Z,14Z)-eicosatetraenoyl-glycine => N-(12S)-hydroperoxy-(5Z,8Z,10E,14Z)-eicosatetraenoyl-glycine (rxn52903)
N-(12S)-hydroperoxy-(5Z,8Z,10E,14Z)-eicosatetraenoyl-alanine (cpd37372): formula C23H36NO5, charge -1; SMILES CCCCC/C=C\C[C@@H](/C=C/C=C\C/C=C\CCCC(=O)N[C@@H](C)C(=O)[O-])OO; InChIKey HEDNIHSKHKFUON-RTYQQCFVSA-M; synonyms (2S)-2-{[(5Z,8Z,10E,12S,14Z)-12-hydroperoxyicosa-5,8,10,14-tetraenoyl]amino}propanoate; N-[(12S)-hydroperoxy-(5Z,8Z,10E,14Z)-eicosatetraenoyl]-L-alaninate; N-[(12S)-hydroperoxy-(5Z,8Z,10E,14Z)-eicosatetraenoyl]alaninate; N-[(12S)-hydroperoxy-(5Z,8Z,10E,14Z)-icosatetraenoyl]-L-alaninate; N-[12-(S)-HPETE]-Ala(1-); N-[12-(S)-HPETE]-alaninate; ChEBI 132074; reaction: O2 + N-(5Z,8Z,11Z,14Z)-eicosatetraenoyl-alanine => N-(12S)-hydroperoxy-(5Z,8Z,10E,14Z)-eicosatetraenoyl-alanine (rxn52904)
N-(12S)-hydroperoxy-(5Z,8Z,10E,14Z)-eicosatetraenoyl-gamma-aminobutanoate (cpd37373): formula C24H38NO5, charge -1; SMILES CCCCC/C=C\C[C@@H](/C=C/C=C\C/C=C\CCCC(=O)NCCCC(=O)[O-])OO; InChIKey OFKDGLASQWCAIZ-YLIHFPLRSA-M; synonyms 4-{[(5Z,8Z,10E,12S,14Z)-12-hydroperoxyicosa-5,8,10,14-tetraenoyl]amino}butanoate; N-[(12S)-hydroperoxy-(5Z,8Z,10E,14Z)-eicosatetraenoyl]-gamma-aminobutanoate; N-[(12S)-hydroperoxy-(5Z,8Z,10E,14Z)-eicosatetraenoyl]-gamma-aminobutyrate; N-[(12S)-hydroperoxy-(5Z,8Z,10E,14Z)-icosatetraenoyl]-gamma-aminobutyrate; N-[12(S)-HPETE]-GABA(1-); N-[12(S)-HPETE]-gamma-aminobutyrate; ChEBI 132075; reaction: O2 + N-(5Z,8Z,11Z,14Z)-eicosatetraenoyl-gamma-aminobutanoate => N-(12S)-hydroperoxy-(5Z,8Z,10E,14Z)-eicosatetraenoyl-gamma-aminobutanoate (rxn52905)
N-(15S)-hydroperoxy-(5Z,8Z,11Z,13E)-eicosatetraenoyl-glycine (cpd37374): formula C22H34NO5, charge -1; SMILES CCCCC[C@@H](/C=C/C=C\C/C=C\C/C=C\CCCC(=O)NCC(=O)[O-])OO; InChIKey BBMKNIXRDCQCME-RQYADBJFSA-M; synonyms N-[(15S)-hydroperoxy-(5Z,8Z,11Z,13E)-eicosatetraenoyl]glycinate; N-[15(S)-HPETE]-Gly(1-); N-[15(S)-HPETE]-glycinate; {[(5Z,8Z,11Z,13E,15S)-15-hydroperoxyicosa-5,8,11,13-tetraenoyl]amino}acetate; ChEBI 132076; reaction: O2 + N-(5Z,8Z,11Z,14Z)-eicosatetraenoyl-glycine => N-(15S)-hydroperoxy-(5Z,8Z,11Z,13E)-eicosatetraenoyl-glycine (rxn52908)
N-(15S)-hydroperoxy-(5Z,8Z,11Z,13E)-eicosatetraenoyl-alanine (cpd37375): formula C23H36NO5, charge -1; SMILES CCCCC[C@@H](/C=C/C=C\C/C=C\C/C=C\CCCC(=O)N[C@@H](C)C(=O)[O-])OO; InChIKey PYTWJSOUEZSBDS-KWECEVBASA-M; synonyms (2S)-2-{[(5Z,8Z,11Z,13E,15S)-15-hydroperoxyicosa-5,8,11,13-tetraenoyl]amino}propanoate; N-[(15S)-hydroperoxy-(5Z,8Z,11Z,13E)-eicosatetraenoyl]-L-alaninate; N-[(15S)-hydroperoxy-(5Z,8Z,11Z,13E)-eicosatetraenoyl]alaninate; N-[(15S)-hydroperoxy-(5Z,8Z,11Z,13E)-icosatetraenoyl]-L-alaninate; N-[15(S)-HPETE]-Ala(1-); N-[15(S)-HPETE]-alaninate; ChEBI 132077; reaction: O2 + N-(5Z,8Z,11Z,14Z)-eicosatetraenoyl-alanine => N-(15S)-hydroperoxy-(5Z,8Z,11Z,13E)-eicosatetraenoyl-alanine (rxn52907)
N-(15S)-hydroperoxy-(5Z,8Z,11Z,13E)-eicosatetraenoyl-gamma-aminobutanoate (cpd37376): formula C24H38NO5, charge -1; SMILES CCCCC[C@@H](/C=C/C=C\C/C=C\C/C=C\CCCC(=O)NCCCC(=O)[O-])OO; InChIKey MGNPEOZYWFYMNH-ORLNMRMGSA-M; synonyms 4-{[(5Z,8Z,11Z,13E,15S)-15-hydroperoxyicosa-5,8,11,13-tetraenoyl]amino}butanoate; N-15-(S)-HPETE-GABA(1-); N-[(12S)-hydroperoxy-(5Z,8Z,10E,14Z)-icosatetraenoyl]-gamma-aminobutanoate; N-[15(S)-HPETE]-gamma-aminobutanoate; N-[15(S)-HPETE]-gamma-aminobutyrate; ChEBI 132078; reaction: O2 + N-(5Z,8Z,11Z,14Z)-eicosatetraenoyl-gamma-aminobutanoate => N-(15S)-hydroperoxy-(5Z,8Z,11Z,13E)-eicosatetraenoyl-gamma-aminobutanoate (rxn52906)
8-oxoresolvin D1 (cpd37377): formula C22H29O5, charge -1; SMILES CC/C=C\C[C@H](O)/C=C/C=C\C=C\C=C\C(=O)[C@@H](O)C/C=C\CCC(=O)[O-]; InChIKey LUPPRXHPUZNWES-BZRROHBCSA-M; synonyms (4Z,7S,9E,11E,13Z,15E,17S,19Z)-7,17-dihydroxy-8-oxodocosa-4,9,11,13,15,19-hexaenoate; 8-dehydro-resolvin D1; 8-oxo-RvD1(1-); MetaCyc CPD-24264; ChEBI 132080; reaction: NAD + Resolvin D1 <=> NADH + H+ + 8-oxoresolvin D1 (rxn52894)
17-oxoresolvin D1 (cpd37378): formula C22H29O5, charge -1; SMILES CC/C=C\CC(=O)/C=C/C=C\C=C\C=C\[C@@H](O)[C@@H](O)C/C=C\CCC(=O)[O-]; InChIKey UKRCOMRGFCFHQM-VPHBCXEASA-M; synonyms (4Z,7S,8R,9E,11E,13Z,15E,19Z)-7,8-dihydroxy-17-oxodocosa-4,9,11,13,15,19-hexaenoate; 17-dehydro-resolvin D1; 17-oxo-RvD1(1-); MetaCyc CPD-24265; ChEBI 132081; reaction: NAD + Resolvin D1 <=> NADH + H+ + 17-oxoresolvin D1 (rxn52895)
a long-chain fatty acyl ethyl ester (cpd37381): formula C3H5O2R, charge 0; SMILES *C(=O)OCC; synonyms long-chain fatty acid ethyl esters; long-chain fatty acyl ethyl ester; long-chain fatty acyl ethyl esters; ChEBI 13209; reaction: H2O + a long-chain fatty acyl ethyl ester <=> Carboxylic acid + Ethanol (rxn49082)
O(3)-(N-acetyl-beta-D-galactosaminyl-(1->4)-beta-D-glucuronosyl-(1->3)-beta-D-galactosyl-(1->3)-beta-D-galactosyl-(1->4)-beta-D-xylosyl)-L-serine residue (cpd37383): formula C34H54N2O27R2, charge 0; SMILES *[NH2+][C@@H](CO[C@@H]1OC[C@@H](O[C@@H]2O[C@H](CO)[C@H](O)[C@H](O[C@@H]3O[C@H](CO)[C@H](O)[C@H](O[C@@H]4O[C@H](C(=O)[O-])[C@@H](O[C@@H]5O[C@H](CO)[C@@H](O)[C@H](O)[C@H]5NC(C)=O)[C@H](O)[C@H]4O)[C@H]3O)[C@H]2O)[C@H](O)[C@H]1O)C(*)=O; synonyms O(3)-(beta-D-GalNAc-(1->4)-beta-D-GlcA-(1->3)-beta-D-Gal-(1->3)-beta-D-Gal-(1->4)-beta-D-Xyl)-L-serine(1-) residue; ChEBI 132105
(8S)-hydroxy-(11S,12S)-epoxy-(5Z,9E,14Z)-eicosatrienoate (cpd37384): formula C20H31O4, charge -1; SMILES CCCCC/C=C\C[C@@H]1O[C@H]1/C=C/[C@@H](O)C/C=C\CCCC(=O)[O-]; InChIKey SGTUOBURCVMACZ-JQGBYENFSA-M; synonyms (5Z,8S,9E)-8-hydroxy-10-{(2S,3S)-3-[(2Z)-oct-2-en-1-yl]oxiran-2-yl}deca-5,9-dienoate; (8S)-hydroxy-(11S,12S)-epoxy-(5Z,9E,14Z)-icosatrienoate; (8S)-hydroxy-(11S,12S)-hepoxilin A3; (8S)-hydroxy-(11S,12S)-hepoxilin A3(1-); ChEBI 132129; reaction: 12(S)-HPETE <=> (8S)-hydroxy-(11S,12S)-epoxy-(5Z,9E,14Z)-eicosatrienoate (rxn52914)
all-trans-7,8-dihydroretinol (cpd37386): formula C20H32O, charge 0; SMILES CC1=C(CC/C(C)=C/C=C/C(C)=C/CO)C(C)(C)CCC1; InChIKey XEMSPUZLYVPKPX-SHGBQBHBSA-N; synonyms (2E,4E,6E)-3,7-dimethyl-9-(2,6,6-trimethylcyclohex-1-en-1-yl)nona-2,4,6-trien-1-ol; 7,8-dihydroretinol; ChEBI 132173; reaction: Sulfur-Acceptors + all-trans-7,8-dihydroretinol <=> 2 H+ + Retinol + Donor-H2 (rxn54345)
(11S,15S)-dihydroxy-14(R)-S-glutathionyl-(5Z,8Z,12E)-eicosatrienoate (cpd37387): formula C30H47N3O10S, charge -2; SMILES CCCCC[C@H](O)[C@@H](/C=C/[C@@H](O)C/C=C\C/C=C\CCCC(=O)[O-])SC[C@H](NC(=O)CC[C@H]([NH3+])C(=O)[O-])C(=O)NCC(=O)[O-]; InChIKey JHBHHPKTNQAMGQ-MHUJEVIJSA-L; synonyms (5Z,8Z,11S,12E,14R,15S)-14-({(2R)-2-{[(4S)-4-azaniumyl-4-carboxylatobutanoyl]amino}-3-[(carboxylatomethyl)amino]-3-oxopropyl}sulfanyl)-11,15-dihydroxyicosa-5,8,12-trienoate; ChEBI 132200; reaction: GSH + 11(S)-hydroxy-14(S),15(S)-epoxy-(5Z,8Z,12E)-eicosatrienoate <=> (11S,15S)-dihydroxy-14(R)-S-glutathionyl-(5Z,8Z,12E)-eicosatrienoate (rxn52922)
11(S)-hydroxy-14(S),15(S)-epoxy-(5Z,8Z,12E)-eicosatrienoate (cpd37388): formula C20H31O4, charge -1; SMILES CCCCC[C@@H]1O[C@H]1/C=C/[C@@H](O)C/C=C\C/C=C\CCCC(=O)[O-]; InChIKey WLMZMBKVRPUYIG-CHDPIHKSSA-M; synonyms (5Z,8Z,11S,12E)-11-hydroxy-13-[(2S,3S)-3-pentyloxiran-2-yl]trideca-5,8,12-trienoate; 11(S)-hydroxy-14(S),15(S)-epoxy-5(Z),8(Z),12(E)-icosatrienoate(1-); 14(S),15(S)-HxA3(1-); ChEBI 132201; reaction: GSH + 11(S)-hydroxy-14(S),15(S)-epoxy-(5Z,8Z,12E)-eicosatrienoate <=> (11S,15S)-dihydroxy-14(R)-S-glutathionyl-(5Z,8Z,12E)-eicosatrienoate (rxn52922)
2-oxo-N-[(5Z,8Z,11Z,14Z)-eicosatetraenoyl]-serotonin (cpd37392): formula C30H42N2O3, charge 0; SMILES CCCCC/C=C\C/C=C\C/C=C\C/C=C\CCCC(=O)NCCc1c(O)[nH]c2ccc(O)cc12; InChIKey JVMLLPZLUPUIKA-DOFZRALJSA-N; synonyms (5Z,8Z,11Z,14Z)-N-[2-(5-hydroxy-2-oxo-2,3-dihydro-1H-indol-3-yl)ethyl]icosa-5,8,11,14-tetraenamide; N-[(5Z,8Z,11Z,14Z)-eicosatetraenoyl]-2-oxoserotonin; N-[(5Z,8Z,11Z,14Z)-icosatetraenoyl]-2-oxoserotonin; arachidonoyl 2-oxoserotonin; arachidonoyl-2-oxoserotonin; ChEBI 132256; reaction: O2 + N-[(5Z,8Z,11Z,14Z)-eicosatetraenoyl]-serotonin + reduced [NADPH--hemoprotein reductase] <=> H2O + H+ + 2-oxo-N-[(5Z,8Z,11Z,14Z)-eicosatetraenoyl]-serotonin + oxidized [NADPH--hemoprotein reductase] (rxn52931)